Compound: cis-beta-D-Glucosyl-2-hydroxycinnamate
KEGG compound C05839
Also called: beta-D-Glucosyl-2-coumarinate

## Properties
- Formula: C15H18O8
- Exact mass: 326.1002
- Mol weight: 326.30

## Reactions
- trans-beta-D-Glucosyl-2-hydroxycinnamate <=> cis-beta-D-Glucosyl-2-hydroxycinnamate (R04686, EC 5.2.1.-)
- cis-beta-D-Glucosyl-2-hydroxycinnamate + H2O <=> cis-2-Hydroxycinnamate + D-Glucose (R04998, EC 3.2.1.21)

## Pathways
- Biosynthesis of various plant secondary metabolites (map00999)
- Biosynthesis of secondary metabolites (map01110)

## Classification
- Phytochemical compounds > Phenylpropanoids > Monolignols > Others

## Cross-references
- PubChem: 8132
- ChEBI: 62223 62251
- NIKKAJI: J1.836.894C
